Curated chemical-gene interactions, Comparative Toxicogenomics Database (part 46 of 72)
Organism: Homo sapiens

- [Vehicle Emissions results in increased abundance of the compound] which results in increased expression of PRTFDC1 mRNA (PMID 38156290)
- [Air Pollutants results in increased abundance of the compound] which results in increased expression of PRTG mRNA (PMID 38156290)
- [Air Pollutants results in increased abundance of the compound] which results in decreased expression of PRUNE2 mRNA (PMID 37586242, 38156290)
- [Air Pollutants results in increased abundance of the compound] which results in increased expression of PRX mRNA (PMID 38156290)
- [Air Pollutants results in increased abundance of the compound] which results in decreased expression of PRXL2B mRNA (PMID 38156290)
- [Vehicle Emissions results in increased abundance of the compound] which affects the expression of PRXL2B mRNA (PMID 36877189)
- [Air Pollutants results in increased abundance of the compound] which results in decreased expression of PRXL2C mRNA (PMID 37586242)
- [Air Pollutants results in increased abundance of the compound analog] which results in increased expression of PSAT1 mRNA (PMID 38156290)
- [Air Pollutants results in increased abundance of the compound] which results in increased expression of PSAT1 mRNA (PMID 38156290)
- [[Gasoline co-treated with 1-Butanol] results in increased abundance of [the compound co-treated with Polycyclic Aromatic Hydrocarbons]] which results in increased expression of PSAT1 mRNA (PMID 29432896)
- [[Gasoline co-treated with Ethanol] results in increased abundance of [the compound co-treated with Polycyclic Aromatic Hydrocarbons]] which results in increased expression of PSAT1 mRNA (PMID 29432896)
- [Gasoline results in increased abundance of [the compound co-treated with Polycyclic Aromatic Hydrocarbons]] which results in increased expression of PSAT1 mRNA (PMID 29432896)
- [[Gasoline co-treated with 1-Butanol] results in increased abundance of [the compound co-treated with Polycyclic Aromatic Hydrocarbons]] which results in increased expression of PSAT1P3 mRNA (PMID 29432896)
- [Air Pollutants results in increased abundance of the compound analog] which results in decreased expression of PSCA mRNA (PMID 38156290)
- [Air Pollutants results in increased abundance of the compound] which affects the expression of PSCA mRNA (PMID 35248564)
- [Air Pollutants results in increased abundance of the compound] which results in decreased expression of PSCA mRNA (PMID 38156290)
- [Air Pollutants results in increased abundance of the compound] which results in increased expression of PSD mRNA (PMID 37586242)
- [Air Pollutants results in increased abundance of the compound] which results in decreased expression of PSD3 mRNA (PMID 37586242)
- [Air Pollutants results in increased abundance of the compound] which results in increased expression of PSD4 mRNA (PMID 37586242)
- [Air Pollutants results in increased abundance of the compound] which results in decreased expression of PSG4 mRNA (PMID 26382838)
- [Air Pollutants results in increased abundance of the compound] which results in decreased expression of PSG5 mRNA (PMID 37586242)
- [Air Pollutants results in increased abundance of the compound] which results in decreased expression of PSIP1 mRNA (PMID 37586242)
- [Air Pollutants results in increased abundance of the compound] which results in decreased expression of PSMA1 mRNA (PMID 37586242)
- [Air Pollutants results in increased abundance of the compound] which results in decreased expression of PSMA2 mRNA (PMID 37586242, 38156290)
- [Air Pollutants results in increased abundance of the compound] which results in decreased expression of PSMA4 mRNA (PMID 37586242)
- [Air Pollutants results in increased abundance of the compound] which results in decreased expression of PSMA5 mRNA (PMID 37586242)
- [Air Pollutants results in increased abundance of the compound] which results in decreased expression of PSMB1 mRNA (PMID 37586242)
- [Air Pollutants results in increased abundance of the compound] which results in decreased expression of PSMB10 mRNA (PMID 37586242)
- [[Gasoline co-treated with isobutyl alcohol] results in increased abundance of [the compound co-treated with Polycyclic Aromatic Hydrocarbons]] which results in decreased expression of PSMB10 mRNA (PMID 29432896)
- oxidized-L-alpha-1-palmitoyl-2-arachidonoyl-sn-glycero-3-phosphorylcholine promotes the reaction [the compound affects the expression of PSMB2 mRNA] (PMID 17655762)
- the compound promotes the reaction [oxidized-L-alpha-1-palmitoyl-2-arachidonoyl-sn-glycero-3-phosphorylcholine affects the expression of PSMB2 mRNA] (PMID 17655762)
- oxidized-L-alpha-1-palmitoyl-2-arachidonoyl-sn-glycero-3-phosphorylcholine promotes the reaction [the compound affects the expression of PSMB3 mRNA] (PMID 17655762)
- the compound promotes the reaction [oxidized-L-alpha-1-palmitoyl-2-arachidonoyl-sn-glycero-3-phosphorylcholine affects the expression of PSMB3 mRNA] (PMID 17655762)
- [Air Pollutants results in increased abundance of the compound] which results in decreased expression of PSMB4 mRNA (PMID 37586242)
- oxidized-L-alpha-1-palmitoyl-2-arachidonoyl-sn-glycero-3-phosphorylcholine promotes the reaction [the compound affects the expression of PSMB4 mRNA] (PMID 17655762)
- the compound promotes the reaction [oxidized-L-alpha-1-palmitoyl-2-arachidonoyl-sn-glycero-3-phosphorylcholine affects the expression of PSMB4 mRNA] (PMID 17655762)
- [Air Pollutants results in increased abundance of the compound] which results in decreased expression of PSMB5 mRNA (PMID 37586242)
- [Air Pollutants results in increased abundance of the compound] which results in decreased expression of PSMB6 mRNA (PMID 37586242)
- [[Gasoline co-treated with isobutyl alcohol] results in increased abundance of [the compound co-treated with Polycyclic Aromatic Hydrocarbons]] which results in decreased expression of PSMB6 mRNA (PMID 29432896)
- oxidized-L-alpha-1-palmitoyl-2-arachidonoyl-sn-glycero-3-phosphorylcholine promotes the reaction [the compound affects the expression of PSMB6 mRNA] (PMID 17655762)
- the compound promotes the reaction [oxidized-L-alpha-1-palmitoyl-2-arachidonoyl-sn-glycero-3-phosphorylcholine affects the expression of PSMB6 mRNA] (PMID 17655762)
- oxidized-L-alpha-1-palmitoyl-2-arachidonoyl-sn-glycero-3-phosphorylcholine promotes the reaction [the compound affects the expression of PSMB7 mRNA] (PMID 17655762)
- the compound promotes the reaction [oxidized-L-alpha-1-palmitoyl-2-arachidonoyl-sn-glycero-3-phosphorylcholine affects the expression of PSMB7 mRNA] (PMID 17655762)
- [Air Pollutants results in increased abundance of the compound] which results in decreased expression of PSMB8 mRNA (PMID 37586242)
- [Air Pollutants results in increased abundance of the compound] which results in decreased expression of PSMB8-AS1 mRNA (PMID 38156290)
- [Air Pollutants results in increased abundance of the compound] which results in decreased expression of PSMB9 mRNA (PMID 38156290)
- [Air Pollutants results in increased abundance of the compound] which results in decreased expression of PSMC2 mRNA (PMID 37586242)
- [Air Pollutants results in increased abundance of the compound] which results in decreased expression of PSMC3 mRNA (PMID 37586242)
- [Air Pollutants results in increased abundance of the compound] which results in decreased expression of PSMC5 mRNA (PMID 37586242)
- [Air Pollutants results in increased abundance of the compound] which results in decreased expression of PSMC6 mRNA (PMID 37586242)
- [Air Pollutants results in increased abundance of the compound] which results in decreased expression of PSMD1 mRNA (PMID 37586242)
- [Air Pollutants results in increased abundance of the compound] which results in decreased expression of PSMD12 mRNA (PMID 37586242)
- [Gasoline results in increased abundance of [the compound co-treated with Polycyclic Aromatic Hydrocarbons]] which results in increased expression of PSMD12 mRNA (PMID 29432896)
- [Air Pollutants results in increased abundance of the compound] which results in decreased expression of PSMD14 mRNA (PMID 37586242)
- oxidized-L-alpha-1-palmitoyl-2-arachidonoyl-sn-glycero-3-phosphorylcholine promotes the reaction [the compound affects the expression of PSMD14 mRNA] (PMID 17655762)
- the compound promotes the reaction [oxidized-L-alpha-1-palmitoyl-2-arachidonoyl-sn-glycero-3-phosphorylcholine affects the expression of PSMD14 mRNA] (PMID 17655762)
- [Air Pollutants results in increased abundance of the compound] which results in decreased expression of PSMD2 mRNA (PMID 37586242)
- [Air Pollutants results in increased abundance of the compound] which results in decreased expression of PSMD7 mRNA (PMID 37586242)
- [Air Pollutants results in increased abundance of the compound] which results in decreased expression of PSMD9 mRNA (PMID 37586242)
- [Air Pollutants results in increased abundance of the compound] which results in decreased expression of PSME1 mRNA (PMID 37586242)
- [Air Pollutants results in increased abundance of the compound] which results in decreased expression of PSMG1 mRNA (PMID 37586242)
- [Air Pollutants results in increased abundance of the compound] which results in decreased expression of PSMG2 mRNA (PMID 37586242)
- [[Gasoline co-treated with isobutyl alcohol] results in increased abundance of [the compound co-treated with Polycyclic Aromatic Hydrocarbons]] which results in decreased expression of PSMG4 mRNA (PMID 29432896)
- [Air Pollutants results in increased abundance of the compound analog] which results in increased expression of PSPH mRNA (PMID 38156290)
- [Air Pollutants results in increased abundance of the compound] which results in decreased expression of PSPH mRNA (PMID 37586242)
- [Air Pollutants results in increased abundance of the compound] which results in increased expression of PSPH mRNA (PMID 38156290)
- [[Gasoline co-treated with 1-Butanol] results in increased abundance of [the compound co-treated with Polycyclic Aromatic Hydrocarbons]] which results in increased expression of PSPH mRNA (PMID 29432896)
- [Gasoline results in increased abundance of [the compound co-treated with Polycyclic Aromatic Hydrocarbons]] which results in increased expression of PSPH mRNA (PMID 29432896)
- [Vehicle Emissions results in increased abundance of the compound] which results in increased expression of PSPH mRNA (PMID 36877189)
- [Air Pollutants results in increased abundance of the compound] which results in decreased expression of PSRC1 mRNA (PMID 37586242, 38156290)
- [[Gasoline co-treated with 1-Butanol] results in increased abundance of [the compound co-treated with Polycyclic Aromatic Hydrocarbons]] which results in decreased expression of PSRC1 mRNA (PMID 29432896)
- [Air Pollutants results in increased abundance of the compound] which results in decreased expression of PSTPIP2 mRNA (PMID 37586242)
- [[Gasoline co-treated with isobutyl alcohol] results in increased abundance of [the compound co-treated with Polycyclic Aromatic Hydrocarbons]] which results in increased expression of PSTPIP2 mRNA (PMID 29432896)
- [Vehicle Emissions results in increased abundance of the compound] which results in decreased expression of PTAFR mRNA (PMID 36877189)
- [Vehicle Emissions results in increased abundance of the compound] which results in decreased expression of PTBP1 mRNA (PMID 36877189)
- [Air Pollutants results in increased abundance of the compound analog] which results in decreased expression of PTCH1 mRNA (PMID 38156290)
- [Air Pollutants results in increased abundance of the compound] which results in decreased expression of PTCH1 mRNA (PMID 38156290)
- [Air Pollutants results in increased abundance of the compound] which results in decreased expression of PTDSS1 mRNA (PMID 37586242)
- [Air Pollutants results in increased abundance of the compound analog] which results in increased expression of PTER mRNA (PMID 38156290)
- [Air Pollutants results in increased abundance of the compound] which results in increased expression of PTER mRNA (PMID 38156290)
- [Vehicle Emissions results in increased abundance of the compound] which results in increased expression of PTER mRNA (PMID 36877189)
- [Air Pollutants results in increased abundance of the compound] which results in decreased expression of PTGDR2 mRNA (PMID 38200189)
- [Air Pollutants results in increased abundance of the compound] which results in decreased expression of PTGER1 mRNA (PMID 38200189)
- [Air Pollutants results in increased abundance of the compound analog] which results in decreased expression of PTGER2 mRNA (PMID 38156290)
- [Air Pollutants results in increased abundance of the compound] which results in decreased expression of PTGER2 mRNA (PMID 37586242, 38156290)
- [Vehicle Emissions results in increased abundance of the compound] inhibits the reaction [Allergens results in increased expression of PTGER3 mRNA] (PMID 38851342)
- [Air Pollutants results in increased abundance of the compound] which results in decreased expression of PTGER4 mRNA (PMID 38156290)
- [Air Pollutants results in increased abundance of the compound analog] which results in decreased expression of PTGES mRNA (PMID 38156290)
- [Air Pollutants results in increased abundance of the compound] which results in decreased expression of PTGES mRNA (PMID 38156290)
- [[Gasoline co-treated with 1-Butanol] results in increased abundance of [the compound co-treated with Polycyclic Aromatic Hydrocarbons]] which results in increased expression of PTGES mRNA (PMID 29432896)
- [[Gasoline co-treated with Ethanol] results in increased abundance of [the compound co-treated with Polycyclic Aromatic Hydrocarbons]] which results in increased expression of PTGES mRNA (PMID 29432896)
- [[Gasoline co-treated with isobutyl alcohol] results in increased abundance of [the compound co-treated with Polycyclic Aromatic Hydrocarbons]] which results in increased expression of PTGES mRNA (PMID 29432896)
- [Gasoline results in increased abundance of [the compound co-treated with Polycyclic Aromatic Hydrocarbons]] which results in increased expression of PTGES mRNA (PMID 29432896)
- [Air Pollutants results in increased abundance of the compound] which results in increased expression of PTGES2 mRNA (PMID 37586242)
- [Air Pollutants results in increased abundance of the compound] which results in decreased expression of PTGES3 mRNA (PMID 37586242)
- [Air Pollutants results in increased abundance of the compound] which results in decreased expression of PTGFR mRNA (PMID 38156290)
- [Air Pollutants results in increased abundance of the compound] which results in increased expression of PTGIS mRNA (PMID 37586242)
- oxidized-L-alpha-1-palmitoyl-2-arachidonoyl-sn-glycero-3-phosphorylcholine promotes the reaction [the compound affects the expression of PTGR1 mRNA] (PMID 17655762)
- the compound promotes the reaction [oxidized-L-alpha-1-palmitoyl-2-arachidonoyl-sn-glycero-3-phosphorylcholine affects the expression of PTGR1 mRNA] (PMID 17655762)
- [Vehicle Emissions results in increased abundance of the compound] which results in decreased expression of PTGR1 mRNA (PMID 36877189)
- [[Gasoline co-treated with 1-Butanol] results in increased abundance of [the compound co-treated with Polycyclic Aromatic Hydrocarbons]] which results in decreased expression of PTGR2 mRNA (PMID 29432896)
- [Gasoline results in increased abundance of [the compound co-treated with Polycyclic Aromatic Hydrocarbons]] which results in decreased expression of PTGR2 mRNA (PMID 29432896)
- [Air Pollutants results in increased abundance of the compound] which results in decreased expression of PTGS1 mRNA (PMID 38156290)
- 1-(2-(3-(4-methoxyphenyl)propoxy)-4-methoxyphenylethyl)-1H-imidazole inhibits the reaction [[the compound co-treated with Methylene Chloride] results in increased expression of PTGS2 mRNA] (PMID 30503853)
- 2-(2-amino-3-methoxyphenyl)-4H-1-benzopyran-4-one inhibits the reaction [the compound results in increased expression of PTGS2 protein] (PMID 28495310)
- 2-(4-morpholinyl)-8-phenyl-4H-1-benzopyran-4-one inhibits the reaction [the compound results in increased expression of PTGS2 protein] (PMID 28495310, 31884678)
- 3-(4-methylphenylsulfonyl)-2-propenenitrile inhibits the reaction [the compound results in increased expression of PTGS2 mRNA] (PMID 28495310, 29753051)
- 3'-methoxy-4'-nitroflavone inhibits the reaction [the compound results in increased expression of PTGS2 mRNA] (PMID 19372248)
- 4-(4-fluorophenyl)-2-(4-hydroxyphenyl)-5-(4-pyridyl)imidazole inhibits the reaction [the compound results in increased expression of PTGS2 protein] (PMID 28495310)
- 4-phenylbutyric acid inhibits the reaction [the compound results in increased expression of PTGS2 protein] (PMID 36700298)
- acetovanillone inhibits the reaction [the compound results in increased expression of PTGS2 mRNA] (PMID 28495310)
- acetovanillone inhibits the reaction [the compound results in increased expression of PTGS2 protein] (PMID 28495310)
- Acetylcysteine inhibits the reaction [the compound results in increased expression of PTGS2 mRNA] (PMID 28495310, 29753051)
- Acetylcysteine inhibits the reaction [the compound results in increased expression of PTGS2 protein] (PMID 28495310)
- Acetylcysteine inhibits the reaction [[Vehicle Emissions results in increased abundance of the compound] which results in increased expression of PTGS2 mRNA] (PMID 32525552)
- Acetylcysteine promotes the reaction [the compound results in increased expression of PTGS2 mRNA] (PMID 21703343)
- [Air Pollutants results in increased abundance of the compound analog] which results in increased expression of PTGS2 mRNA (PMID 38156290)
- [Air Pollutants results in increased abundance of the compound] which results in increased expression of PTGS2 mRNA (PMID 26298100, 38156290, 38729454)
- alpha-naphthoflavone inhibits the reaction [the compound results in increased expression of PTGS2 mRNA] (PMID 21162728)
- alpha-naphthoflavone promotes the reaction [the compound results in increased expression of PTGS2 mRNA] (PMID 21652769)
- Ascorbic Acid inhibits the reaction [[Vehicle Emissions results in increased abundance of the compound] which results in increased expression of PTGS2 mRNA] (PMID 32525552)
- carazolol inhibits the reaction [[the compound co-treated with Methylene Chloride] results in increased expression of PTGS2 mRNA] (PMID 30503853)
- Chloroquine inhibits the reaction [the compound results in increased expression of PTGS2 protein] (PMID 36700298)
- Dexamethasone inhibits the reaction [the compound results in increased expression of PTGS2 mRNA] (PMID 18187276)
- Dexamethasone inhibits the reaction [[the compound results in increased expression of PTGS2 protein] which results in increased secretion of Dinoprostone] (PMID 18187276)
- helenalin inhibits the reaction [the compound results in increased expression of PTGS2 mRNA] (PMID 28495310)
- helenalin inhibits the reaction [the compound results in increased expression of PTGS2 protein] (PMID 28495310)
- Luteolin inhibits the reaction [the compound analog results in increased expression of PTGS2 mRNA] (PMID 16263508)
- Luteolin inhibits the reaction [the compound results in increased expression of PTGS2 mRNA] (PMID 16263508)
- MitoTEMPO inhibits the reaction [the compound results in increased expression of PTGS2 mRNA] (PMID 28495310)
- [the compound co-treated with Methylene Chloride] results in increased expression of PTGS2 mRNA (PMID 30503853)
- [the compound co-treated with n-hexane] results in increased expression of PTGS2 mRNA (PMID 30503853)
- the compound promotes the reaction [2,3-bis(palmitoyloxy)-2-propyl-1-palmitoylcysteine results in increased expression of PTGS2 mRNA] (PMID 14966191)
- the compound promotes the reaction [Lipopolysaccharides results in increased expression of PTGS2 mRNA] (PMID 14966191)
- the compound promotes the reaction [Lipopolysaccharides results in increased expression of PTGS2 protein] (PMID 14966191)
- [the compound results in increased expression of PTGS2 protein] which results in increased secretion of Dinoprostone (PMID 18187276)
- Polymyxin B promotes the reaction [the compound results in increased expression of PTGS2 mRNA] (PMID 21652769)
- Resveratrol inhibits the reaction [the compound results in increased expression of PTGS2 mRNA] (PMID 21652769, 28495310)
- Resveratrol inhibits the reaction [the compound results in increased expression of PTGS2 protein] (PMID 28495310)
- [Vehicle Emissions results in increased abundance of the compound] which results in increased expression of PTGS2 mRNA (PMID 29751765, 32525552)
- [Vehicle Emissions results in increased abundance of the compound] which results in increased expression of PTGS2 protein (PMID 32525552)
- [Air Pollutants results in increased abundance of the compound] which results in decreased expression of PTH1R mRNA (PMID 32487172)
- [[Gasoline co-treated with 1-Butanol] results in increased abundance of [the compound co-treated with Polycyclic Aromatic Hydrocarbons]] which results in increased expression of PTHLH mRNA (PMID 29432896)
- [[Gasoline co-treated with Ethanol] results in increased abundance of [the compound co-treated with Polycyclic Aromatic Hydrocarbons]] which results in increased expression of PTHLH mRNA (PMID 29432896)
- [Gasoline results in increased abundance of [the compound co-treated with Polycyclic Aromatic Hydrocarbons]] which results in increased expression of PTHLH mRNA (PMID 29432896)
- [Vehicle Emissions results in increased abundance of the compound] which results in increased expression of PTHLH mRNA (PMID 36877189)
- [[Gasoline co-treated with Ethanol] results in increased abundance of [the compound co-treated with Polycyclic Aromatic Hydrocarbons]] which results in decreased expression of PTK2 mRNA (PMID 29432896)
- [Gasoline results in increased abundance of [the compound co-treated with Polycyclic Aromatic Hydrocarbons]] which results in decreased expression of PTK2 mRNA (PMID 29432896)
- [Air Pollutants results in increased abundance of the compound analog] which results in decreased expression of PTK2B mRNA (PMID 38156290)
- [Air Pollutants results in increased abundance of the compound] which results in decreased expression of PTK2B mRNA (PMID 38156290)
- [Air Pollutants results in increased abundance of the compound] which results in increased expression of PTK2B mRNA (PMID 37586242)
- [Air Pollutants results in increased abundance of the compound analog] which results in increased expression of PTK6 mRNA (PMID 38156290)
- [Air Pollutants results in increased abundance of the compound] which results in increased expression of PTK6 mRNA (PMID 38156290)
- [Vehicle Emissions results in increased abundance of the compound] which results in increased expression of PTK7 mRNA (PMID 36877189)
- [Air Pollutants results in increased abundance of the compound] which results in decreased expression of PTMA mRNA (PMID 38156290)
- [Air Pollutants results in increased abundance of the compound] which results in increased expression of PTMA mRNA (PMID 34015297)
- [Air Pollutants results in increased abundance of the compound] which results in increased expression of PTMAP11 mRNA (PMID 37586242)
- [Air Pollutants results in increased abundance of the compound analog] which results in decreased expression of PTMS mRNA (PMID 38156290)
- [Air Pollutants results in increased abundance of the compound] which results in decreased expression of PTMS mRNA (PMID 38156290)
- [Air Pollutants results in increased abundance of the compound] which results in increased expression of PTMS mRNA (PMID 37586242)
- [[Gasoline co-treated with 1-Butanol] results in increased abundance of [the compound co-treated with Polycyclic Aromatic Hydrocarbons]] which results in increased expression of PTMS mRNA (PMID 29432896)
- [Air Pollutants results in increased abundance of the compound analog] which results in decreased expression of PTOV1 mRNA (PMID 38156290)
- [Air Pollutants results in increased abundance of the compound] which results in decreased expression of PTP4A2 mRNA (PMID 37586242)
- [Vehicle Emissions results in increased abundance of the compound] which results in increased expression of PTP4A2 mRNA (PMID 36877189)
- [Air Pollutants results in increased abundance of the compound] which results in increased expression of PTP4A3 mRNA (PMID 37586242)
- [Air Pollutants results in increased abundance of the compound] which results in decreased expression of PTPA mRNA (PMID 38156290)
- [Vehicle Emissions results in increased abundance of the compound] which affects the expression of PTPA mRNA (PMID 36877189)
- [Air Pollutants results in increased abundance of the compound] which results in increased expression of PTPN23 mRNA (PMID 37586242)
- [Air Pollutants results in increased abundance of the compound] which results in increased expression of PTPN5 mRNA (PMID 37586242)
- [Air Pollutants results in increased abundance of the compound] which results in increased expression of PTPN6 mRNA (PMID 37586242)
- [Vehicle Emissions results in increased abundance of the compound] which results in increased expression of PTPRA mRNA (PMID 36877189)
- [Air Pollutants results in increased abundance of the compound] which results in decreased expression of PTPRB mRNA (PMID 38156290)
- PTPRD gene SNP affects the susceptibility to [Air Pollutants results in increased abundance of the compound] (PMID 27281273)
- [[Gasoline co-treated with 1-Butanol] results in increased abundance of [the compound co-treated with Polycyclic Aromatic Hydrocarbons]] which results in increased expression of PTPRE mRNA (PMID 29432896)
- [[Gasoline co-treated with isobutyl alcohol] results in increased abundance of [the compound co-treated with Polycyclic Aromatic Hydrocarbons]] which results in increased expression of PTPRE mRNA (PMID 29432896)
- [Gasoline results in increased abundance of [the compound co-treated with Polycyclic Aromatic Hydrocarbons]] which results in increased expression of PTPRE mRNA (PMID 29432896)
- [Air Pollutants results in increased abundance of the compound analog] which results in decreased expression of PTPRG mRNA (PMID 38156290)
- [Air Pollutants results in increased abundance of the compound] which results in decreased expression of PTPRG mRNA (PMID 38156290)
- [Vehicle Emissions results in increased abundance of the compound] which results in increased expression of PTPRM mRNA (PMID 36877189)
- [Air Pollutants results in increased abundance of the compound] which results in decreased expression of PTPRQ mRNA (PMID 38156290)
- [Air Pollutants results in increased abundance of the compound] which results in decreased expression of PTPRS mRNA (PMID 38156290)
- [Air Pollutants results in increased abundance of the compound] which results in increased expression of PTPRS mRNA (PMID 37586242)
- [Air Pollutants results in increased abundance of the compound] which results in decreased expression of PTPRT-AS1 mRNA (PMID 38200189)
- [Vehicle Emissions results in increased abundance of the compound] which results in increased expression of PTPRZ1 mRNA (PMID 36877189)
- [Air Pollutants results in increased abundance of the compound] which results in decreased expression of PTS mRNA (PMID 37586242)
- [Air Pollutants results in increased abundance of the compound] which results in decreased expression of PTTG1 mRNA (PMID 37586242, 38156290)
- [[Gasoline co-treated with isobutyl alcohol] results in increased abundance of [the compound co-treated with Polycyclic Aromatic Hydrocarbons]] which results in decreased expression of PTTG1 mRNA (PMID 29432896)
- [Air Pollutants results in increased abundance of the compound] which results in decreased expression of PTTG1IP mRNA (PMID 37586242, 38156290)
- [Air Pollutants results in increased abundance of the compound] which results in decreased expression of PTTG3P mRNA (PMID 37586242)
- [Air Pollutants results in increased abundance of the compound analog] which results in increased expression of PTX3 mRNA (PMID 38156290)
- [Air Pollutants results in increased abundance of the compound] which results in decreased expression of PTX3 mRNA (PMID 37586242)
- [Air Pollutants results in increased abundance of the compound] which results in increased expression of PTX3 mRNA (PMID 38156290)
- [Air Pollutants results in increased abundance of the compound] which results in decreased expression of PUDP mRNA (PMID 37586242)
- [Vehicle Emissions results in increased abundance of the compound] which results in increased expression of PUM2 mRNA (PMID 36877189)
- [Air Pollutants results in increased abundance of the compound] which results in decreased expression of PUS7 mRNA (PMID 37586242)
- [Air Pollutants results in increased abundance of the compound] which results in decreased expression of PWP1 mRNA (PMID 37586242)
- [[Gasoline co-treated with 1-Butanol] results in increased abundance of [the compound co-treated with Polycyclic Aromatic Hydrocarbons]] which results in increased expression of PXDC1 mRNA (PMID 29432896)
- [Air Pollutants results in increased abundance of the compound] which results in decreased expression of PXDN mRNA (PMID 37586242)
- oxidized-L-alpha-1-palmitoyl-2-arachidonoyl-sn-glycero-3-phosphorylcholine promotes the reaction [the compound affects the expression of PXDN mRNA] (PMID 17655762)
- the compound promotes the reaction [oxidized-L-alpha-1-palmitoyl-2-arachidonoyl-sn-glycero-3-phosphorylcholine affects the expression of PXDN mRNA] (PMID 17655762)
- [Air Pollutants results in increased abundance of the compound analog] which results in increased expression of PXK mRNA (PMID 38156290)
- [Air Pollutants results in increased abundance of the compound] which results in increased expression of PXK mRNA (PMID 38156290)
- [Air Pollutants results in increased abundance of the compound] which results in decreased expression of PXN-AS1 mRNA (PMID 38156290)

Compound: Particulate Matter (MeSH D052638)
